BAI1-associated protein 2
KEGG ortholog K05627
Symbol: BAIAP2, IRSP53

Pathways:
  IgSF CAM signaling (map04517)
  Adherens junction (map04520)
  Regulation of actin cytoskeleton (map04810)
  Pathogenic Escherichia coli infection (map05130)
  Yersinia infection (map05135)

Diseases:
  Early infantile epileptic encephalopathy (H00606)

Functional classification:
  KEGG Orthology (KO) > Brite Hierarchies > Protein families: genetic information processing > Membrane trafficking
  Membrane trafficking > Endocytosis > Bin/Amphiphysin/Rvs (BAR) family proteins > I-BAR proteins

Genes in model organisms:
  Homo sapiens (human): BAIAP2
  Mus musculus (house mouse): Baiap2
  Drosophila melanogaster (fruit fly): IRSp53
  Rattus norvegicus (rat): Baiap2
  Danio rerio (zebrafish): baiap2b, baiap2a, zgc:158689

Cross-references:
  GO: 0008093

References:
  Miki H et al. IRSp53 is an essential intermediate between Rac and WAVE in the regulation of membrane ruffling. Nature 408:732-5 (2000) doi:10.1038/35047107
